7-dihydroxy-bacteriochlorophyllide-c (cpd36276) in ModelSEED biochemistry

formula C34H32MgN4O6R3, charge -1; SMILES *Cc1c2c3[n]4c1=CC1=[N]5->[Mg]46<-[N]4=C(C=3CC2=O)[C@@H](CCC(=O)[O-])[C@H](C)C4=C(C)c2c(C)c(C(C)O)c([n]26)C=C5C(C(O)O)=C1CC(*)*

Synonyms: a 71,71-dihydroxybacteriochlorophyllide c

MetaCyc 7-dihydroxy-bacteriochlorophyllide-c

Formed in:
- H2O + S-Adenosyl-L-methionine + 7-hydroxy-bacteriochlorophyllide-c <=> L-Methionine + H+ + 5'-Deoxyadenosine + 7-dihydroxy-bacteriochlorophyllide-c (rxn45465)
Consumed in:
- 7-dihydroxy-bacteriochlorophyllide-c <=> H2O + Chlorophyllide-e (rxn46992)